# (Gal)3 (GalNAc)1 (GlcNAc)2 (Neu5Ac)2
KEGG glycan G04516

Properties:
  Mass: 1696.5
  Composition: (Gal)3 (GalNAc)1 (GlcNAc)2 (Neu5Ac)2

Cross-references:
  CCSD
  GlyTouCan: G50896EJ
  JCGGDB: JCGG-STR011008

References:
  Capon C et al. Oligosaccharide structures of mucins secreted by the human colonic cancer cell line CL.16E. J Biol Chem 267:19248-57 (1992) PMID:1527047
